MNXR157900: Glycerol-3-phosphateacyltransferase(C16:0)

Reaction: Lysophosphatidic acid(plasmodium,C16:0) (MNXM1092556) + CoA (MNXM727276) = hexadecanoyl-CoA (MNXM1106160) + sn-glycerol 3-phosphate (MNXM66)
Not balanced or not checked.
Compounds:
- Lysophosphatidic acid(plasmodium,C16:0) (MNXM1092556; biggM:alpa_pf_16_0)
- CoA (MNXM727276; chebi:57287), C21H32N7O16P3S, charge -4, SMILES CC(C)(COP(=O)([O-])OP(=O)([O-])OC[C@H]1O[C@@H](N2C=NC3=C2N=CN=C3N)[C@H](O)[C@@H]1OP(=O)([O-])[O-])[C@@H](O)C(=O)NCCC(=O)NCCS
- hexadecanoyl-CoA (MNXM1106160; chebi:57379), C37H62N7O17P3S, charge -4, SMILES CCCCCCCCCCCCCCCC(=O)SCCNC(=O)CCNC(=O)[C@H](O)C(C)(C)COP(=O)([O-])OP(=O)([O-])OC[C@H]1O[C@@H](N2C=NC3=C2N=CN=C3N)[C@H](O)[C@@H]1OP(=O)([O-])[O-]
- sn-glycerol 3-phosphate (MNXM66; chebi:57597), C3H7O6P, charge -2, SMILES O=P([O-])([O-])OC[C@H](O)CO

The same reaction in each source database:
- BiGG GPAM_pf_16_0 (Glycerol-3-phosphateacyltransferase(C16:0)): Coenzyme A + Lysophosphatidic acid(plasmodium,C16:0) = Glycerol 3-phosphate + Palmitoyl-CoA (n-C16:0CoA)
